A drug

[Properties]
* Type: Gene therapy product

[Efficacy]
* Bleeding suppressant

[Diseases]
* Hemophilia B, congenital factor IX deficiency

[Targets]
* F9* [HSA_VAR:2158v1]

[Pathways of the targets]
* Complement and coagulation cascades (hsa04610)

[Networks]
* Coagulation cascade (nt06514)

[Class]
* Blood modifier agent
* DG02016  Hemostatics
* DG02014  Blood coagulation accelerant
* DG02013  Blood coagulation factor

This drug is Fidanacogene elaparvovec (USAN/INN).
KEGG drug D12908
Also called: Fidanacogene elaparvovec-dzkt; Beqvez (TN)

[Classification]
* Anatomical Therapeutic Chemical (ATC) classification > B BLOOD AND BLOOD FORMING ORGANS > B02 ANTIHEMORRHAGICS > B02B VITAMIN K AND OTHER HEMOSTATICS > B02BD Blood coagulation factors > B02BD17 Fidanacogene elaparvovec
* Drug groups > Blood modifier agent > DG02016  Hemostatics > DG02014  Blood coagulation accelerant > DG02013  Blood coagulation factor
* Target-based classification of drugs > Peptidases and inhibitors > Serine peptidases > Chymotrypsin family > F9* [HSA_VAR:2158v1]
* New drug approvals in the USA [br08319.html] > Cellular and gene therapy products
* New drug approvals in Europe [br08329.html] > European public assessment reports (EPAR) authorised medicine
* New drug approvals in Europe [br08329.html] > Cellular and gene therapy products
* New drug approvals in the USA, Europe and Japan [br08328.html] > Approval dates by FDA, EMA and PMDA

[Comment]
* Recombinant adeno-associated virus vector, Spark100, containing the human blood- coagulation factor IX padua variant gene
* Treatment of hemophilia B
* ATC code: B02BD17

[Cross-references]
* CAS: 1954659-47-2
* PubChem: 497621321
